# Flupentixol dihydrochloride (JAN)
KEGG drug D02236

[Properties]
* Formula: C23H25F3N2OS. 2HCl
* Exact mass: 506.1173
* Mol weight: 507.44

[Efficacy]
* Antipsychotic, Dopamine receptor antagonist

[Targets]
* DRD1
* DRD2

[Pathways of the targets]
* Neuroactive ligand-receptor interaction (hsa04080)
* Dopaminergic synapse (hsa04728)

[Interactions]
* Drug interaction

[Class]
* Neuropsychiatric agent
* DG01478  Dopamine antagonist

[Classification]
* Anatomical Therapeutic Chemical (ATC) classification > N NERVOUS SYSTEM > N05 PSYCHOLEPTICS > N05A ANTIPSYCHOTICS > N05AF Thioxanthene derivatives > N05AF01 Flupentixol
* Drug groups > Neuropsychiatric agent > DG01478  Dopamine antagonist > DG00893  Flupentixol
* Target-based classification of drugs > G Protein-coupled receptors > Rhodopsin family > Dopamine > DRD1
* Target-based classification of drugs > G Protein-coupled receptors > Rhodopsin family > Dopamine > DRD2

[Comment]
* Thioxanthene derivative
* ATC code: N05AF01
* Chemical structure group: DG00893

[Cross-references]
* CAS: 2413-38-9
* PubChem: 7849295
* LigandBox: D02236
* NIKKAJI: J245.552H
